Left side:
- trioctadecanoylglycerol [tristearoylglycerol]: CHEBI:45956; formula C57H110O6, charge 0; SMILES CCCCCCCCCCCCCCCCCC(=O)OCC(COC(=O)CCCCCCCCCCCCCCCCC)OC(=O)CCCCCCCCCCCCCCCCC
- H2O [water]: CHEBI:15377; formula H2O, charge 0; SMILES O
Right side:
- 2,3-dioctadecanoyl-sn-glycerol [2,3-distearoyl-sn-glycerol]: CHEBI:77395; formula C39H76O5, charge 0; SMILES CCCCCCCCCCCCCCCCCC(=O)OC[C@@H](CO)OC(=O)CCCCCCCCCCCCCCCCC
- octadecanoate: CHEBI:25629; formula C18H35O2, charge -1; SMILES CCCCCCCCCCCCCCCCCC(=O)[O-]
- H(+) [hydron]: CHEBI:15378; formula H, charge 1; SMILES [H+]
Reaction SMILES (left to right): CCCCCCCCCCCCCCCCCC(=O)OCC(COC(=O)CCCCCCCCCCCCCCCCC)OC(=O)CCCCCCCCCCCCCCCCC.[H]O[H]>>CCCCCCCCCCCCCCCCCC(=O)OC[C@@H](CO)OC(=O)CCCCCCCCCCCCCCCCC.CCCCCCCCCCCCCCCCCC(=O)[O-].[H+]
Status: approved, chemically balanced.

Literature: PMID:7078358

These participants make up RHEA:40631: trioctadecanoylglycerol + H2O = 2,3-dioctadecanoyl-sn-glycerol + octadecanoate + H(+)
Specific form of: a triacyl-sn-glycerol + H2O = a 2,3-diacyl-sn-glycerol + a fatty acid + H(+) (RHEA:38499)
